Curated chemical-gene interactions, Comparative Toxicogenomics Database
Organism: Sus

Interactions in context:
- [CYP27A1 protein results in increased hydroxylation of the compound] which results in increased chemical synthesis of 24-hydroxycholesterol (PMID 8443234)
- [CYP27A1 protein results in increased hydroxylation of the compound] which results in increased chemical synthesis of 25-hydroxycholesterol (PMID 8443234)
- [CYP27A1 protein results in increased hydroxylation of the compound] which results in increased chemical synthesis of 27-hydroxycholesterol (PMID 8443234)

Compound: Cholesterol (MeSH D002784)
